Organism: Homo sapiens
Source: CollecTRI2 (part 2 of 2)
Regulator class: DNA-binding transcription factor
Content: signed links from curated resources and from text mining of abstracts (ExTRI2); counts in brackets are statements of an increase or a decrease

Activated targets, continued:
- PROS1: GEREDB; PMID 17061980
- PRSS50: ExTRI2; PMID 18462069
- PRTN3 (proteinase 3): ExTRI2 (2 up, 0 down); PMID 11290610, 10677505
- PSG6: NTNU Curated; PMID 7646815
- PTGER4: ExTRI2 (3 up, 0 down); PMID 19347285, 16061473
- PTGS2 (prostaglandin-endoperoxide synthase 2): ExTRI2, HTRI, TFactS, NTNU Curated, DoRothEA_A (45 up, 4 down); PMID 10956548, 20506344, 12914528, 26231035, 21957142, 12130685, 23881867, 19846884 and 35 more
- PTPRC (protein tyrosine phosphatase receptor type C): ExTRI2; PMID 25195540
- QKI: ExTRI2 (2 up, 0 down); PMID 22398723
- RARRES2: ExTRI2; PMID 34398343
- RBFOX2: ExTRI2 (5 up, 0 down); PMID 12915572, 15047839
- RELA: ExTRI2; PMID 21346255, 12509469
- REST: ExTRI2; PMID 26947066
- RETN: ExTRI2, TFactS, NTNU Curated (17 up, 3 down); PMID 11901161, 12730330, 19126543, 16740979, 16076545, 19564408, 12437985, 18212493 and 3 more
- RETNLB: ExTRI2 (2 up, 0 down); PMID 12574343
- RIC8B (RIC8 guanine nucleotide exchange factor B): ExTRI2; PMID 26729411
- RTN3: ExTRI2 (2 up, 0 down); PMID 38017147
- S100A8: ExTRI2; PMID 21821915
- S100A9: ExTRI2, HTRI, TRRUST, SIGNOR, NTNU Curated, DoRothEA_A (10 up, 0 down); PMID 9706399, 9717674, 15857079, 29539137, 21821915, 33167400
- SAA1: ExTRI2, TRRUST, TFactS, DoRothEA_A (3 up, 0 down); PMID 12410800, 37983567
- SAA2: ExTRI2, GEREDB, NTNU Curated (3 up, 0 down); PMID 9570146, 15812237, 37983567
- SAA3P: ExTRI2, TFactS, NTNU Curated (5 up, 0 down); PMID 7959007, 10455131
- SAV1: ExTRI2; PMID 34032634
- SCD (stearoyl-CoA desaturase): ExTRI2, TFactS, DoRothEA_A (3 up, 0 down); PMID 7480063, 11414710, 37012202
- SCGB1A1: ExTRI2, TFactS, NTNU Curated (21 up, 1 down); PMID 12161423, 11193754, 10745028, 11193765, 21187472, 34339391, 21224212, 23234329 and 2 more
- SCGB3A2: ExTRI2, GEREDB, NTNU Curated (2 up, 0 down); PMID 18632661
- SCN1A: ExTRI2; PMID 35256591
- SERPINA12: ExTRI2 (5 up, 0 down); PMID 31484851, 31505214
- SERPINB2: ExTRI2; PMID 23472114
- SERPINC1: ExTRI2, TRRUST, TFactS, DoRothEA_A (3 up, 0 down); PMID 8910619
- SFTPC: ExTRI2; PMID 31387550
- SFTPD: ExTRI2, TRRUST, TFactS, SIGNOR, NTNU Curated, DoRothEA_A (8 up, 0 down); PMID 11912209, 11596110
- SIRT1: ExTRI2, NTNU Curated (5 up, 0 down); PMID 20157332, 36913826
- SLC10A1: ExTRI2, TRRUST, DoRothEA_A (3 up, 0 down); PMID 11031103, 12507762
- SLC2A4: ExTRI2, TFactS, GEREDB, NTNU Curated (19 up, 5 down); PMID 12641495, 20698834, 16754198, 18408001, 23647459, 1618860, 15282314, 27669565 and 19 more
- SLC9A1: ExTRI2, GOA, NTNU Curated, DoRothEA_A (4 up, 0 down); PMID 8572170
- SLCO1A2 (solute carrier organic anion transporter family member 1A2): ExTRI2; PMID 12507762
- SLCO1B1: ExTRI2; PMID 15322262
- SMARCA4: ExTRI2, GEREDB; PMID 16452305, 16735515
- SOAT1: ExTRI2, NTNU Curated (2 up, 0 down); PMID 23564383
- SOCS1: ExTRI2 (3 up, 0 down); PMID 36832783, 38135025
- SOCS3: ExTRI2, TRRUST, GEREDB, NTNU Curated, DoRothEA_A (7 up, 1 down); PMID 19332118, 20351777, 18212493, 22113278, 18195020, 22260656
- SOD1: ExTRI2, NTNU Curated, DoRothEA_A (6 up, 0 down); PMID 9013901, 9426001, 37666292, 34676202
- SOD2: ExTRI2 (2 up, 0 down); PMID 10338115, 34676202, 10492402, 11115408, 9372929
- SORT1: ExTRI2; PMID 29301854, 20686566
- SOX6: ExTRI2; PMID 17433257
- SPI1: ExTRI2, TRRUST, GOA, SIGNOR, GEREDB, NTNU Curated, DoRothEA_A (36 up, 2 down); PMID 24429361, 20972335, 14592841, 17671233, 12032776, 12949251, 14636649, 10397723 and 12 more
- SPINK1: ExTRI2; PMID 30333494
- SPOP: ExTRI2; PMID 30607139
- SPP1: ExTRI2, HTRI, TRRUST, GEREDB, NTNU Curated, DoRothEA_A (8 up, 0 down); PMID 14712233, 19805226, 22570737
- SREBF1: ExTRI2, NTNU Curated, DoRothEA_A (9 up, 1 down); PMID 23422505, 22445925, 19811452, 33471067, 30776459, 33121932, 32701200, 28398659
- SST (somatostatin): TFactS, GEREDB; PMID 7799950
- STAR: ExTRI2, HTRI, TRRUST, TFactS, SIGNOR, DoRothEA_A (10 up, 0 down); PMID 18583320, 10473624, 10319323, 36233310
- STEAP4: ExTRI2, NTNU Curated; PMID 20304921, 30710574
- STYX: ExTRI2 (2 up, 0 down); PMID 35870701
- TCIRG1: ExTRI2; PMID 29083488
- TET2: ExTRI2 (2 up, 0 down); PMID 22981865, 24336202
- TF: ExTRI2, TFactS, NTNU Curated, DoRothEA_A (4 up, 0 down); PMID 12939601, 8246983
- TFAP2A: ExTRI2 (8 up, 0 down); PMID 12927809, 15110775, 15158467, 8415748, 27868125, 32814067, 25462562, 11152631 and 7 more
- TFRC (transferrin receptor): ExTRI2; PMID 20101026
- TH: ExTRI2; PMID 16515541
- THY1: ExTRI2; PMID 25195540
- TJP1: ExTRI2; PMID 32101459
- TNF: ExTRI2, GEREDB (6 up, 1 down); PMID 15772366, 36403431, 8726660, 11278956, 15064226, 27546299, 7929820, 8258705 and 2 more
- TNFRSF11A: ExTRI2; PMID 23580622
- TNFRSF14: ExTRI2; PMID 24943845
- TNFRSF1A: ExTRI2, HTRI, NTNU Curated, DoRothEA_A (8 up, 0 down); PMID 19523687, 20861254
- TP53: ExTRI2 (2 up, 0 down); PMID 8714126, 19168033, 23833041
- TRAF3IP2: ExTRI2; PMID 23085260
- TRAF4: ExTRI2; PMID 29464001, 27842582
- TREM1: ExTRI2 (2 up, 0 down); PMID 26397033, 21683719
- TRIB1: ExTRI2 (2 up, 0 down); PMID 26348894, 20005259, 37532789
- TTR: ExTRI2, TFactS; PMID 2693890, 2161847, 1870969, 2395861, 8931989, 17512093, 2786140
- TUBA4A: GEREDB; PMID 12441050
- TWNK: ExTRI2, NTNU Curated (2 up, 0 down); PMID 22577844
- UCP1: ExTRI2, TFactS, NTNU Curated (7 up, 1 down); PMID 15762841, 9840461, 12525499, 8003018, 22324440
- VCAM1: ExTRI2 (2 up, 0 down); PMID 24582795
- VDR: ExTRI2, GEREDB (4 up, 0 down); PMID 19054766, 15601867
- VLDLR: ExTRI2, TRRUST, DoRothEA_A; PMID 10064725
- VWF: ExTRI2; PMID 25195540
- YWHAE: ExTRI2 (2 up, 0 down); PMID 23266643, 17303761
- ZEB2: ExTRI2; PMID 35732734

Repressed targets (155):
- ABCC2: ExTRI2; PMID 19010343
- ACTA1 (actin alpha 1, skeletal muscle): ExTRI2; PMID 31829168
- ACTG2: ExTRI2; PMID 15504357
- ACTR1A (actin related protein 1A): ExTRI2; PMID 8175747
- ADRB2: NTNU Curated; PMID 8855951
- ANGPTL4: ExTRI2, GEREDB (0 up, 2 down); PMID 18212493
- AR: ExTRI2 (0 up, 3 down); PMID 16455820, 19901962
- ASIC1: ExTRI2; PMID 33345857
- ATF4: ExTRI2; PMID 38229308
- BMI1: ExTRI2, NTNU Curated (0 up, 3 down); PMID 15589173, 27488898
- CALR: ExTRI2 (1 up, 2 down); PMID 22024156
- CAV2: ExTRI2; PMID 36637913
- CCN2: ExTRI2; PMID 34032634
- CCNA2 (cyclin A2): ExTRI2, GEREDB (0 up, 2 down); PMID 14688407, 10082561
- CCND1: ExTRI2, DoRothEA_A (0 up, 3 down); PMID 31015230, 1431100, 19805226, 28599433
- CCNL2: ExTRI2; PMID 23929703
- CD276: ExTRI2; PMID 26376842
- CD320: ExTRI2; PMID 20627121
- CD7: ExTRI2, GEREDB (0 up, 6 down); PMID 20398252, 17671232, 32135624, 20970189
- CDK2: ExTRI2, DoRothEA_A (1 up, 7 down); PMID 11369759, 11684017, 16537903, 23833041
- CDK4: ExTRI2, GEREDB (1 up, 8 down); PMID 11684017, 11867521, 25234309, 23833041
- CDKN2A: ExTRI2 (1 up, 1 down); PMID 24958854, 23833041
- CEBPG: ExTRI2 (0 up, 2 down); PMID 23160200
- CFTR: ExTRI2, TFactS, NTNU Curated, DoRothEA_A; PMID 23560079, 7499410, 25186262
- CIDEC (cell death inducing DFFA like effector c): ExTRI2; PMID 1508226
- COL2A1: TFactS; PMID 18438857
- COL3A1: GEREDB, NTNU Curated (0 up, 2 down); PMID 8206947
- CRABP2: ExTRI2, NTNU Curated (0 up, 2 down); PMID 20228061
- CREB1: ExTRI2, DoRothEA_A (0 up, 2 down); PMID 26823765
- CS: ExTRI2; PMID 21737519
- CSF1R: ExTRI2 (3 up, 4 down); PMID 22398723, 9050885, 25534203, 28760770, 9593684, 11698502
- CTNNA1: GEREDB; PMID 20371743
- CTNNB1: ExTRI2 (0 up, 2 down); PMID 28746919
- CXCL3: ExTRI2 (0 up, 2 down); PMID 36424455
- CXCL6: ExTRI2; PMID 36424455
- CXCR4: ExTRI2 (5 up, 1 down); PMID 25193961, 37118422
- DACH1: ExTRI2, NTNU Curated (0 up, 5 down); PMID 22902925
- DAPK1: ExTRI2; PMID 30718039
- DHFR: ExTRI2; PMID 10913181, 16735515
- DLK1: ExTRI2 (0 up, 2 down); PMID 22324440, 34408185
- DNMT3A: ExTRI2; PMID 35080973
- E2F1: ExTRI2 (1 up, 6 down); PMID 10913181, 21456066, 20029046, 14602923, 20889924, 19035457
- E2F3: ExTRI2, DoRothEA_A; PMID 20889924
- EDN1: ExTRI2, GEREDB, DoRothEA_A (3 up, 1 down); PMID 12067903, 24376792
- EPOR: ExTRI2; PMID 16469877
- FGFBP1: ExTRI2 (1 up, 1 down); PMID 11313920, 12670924
- FN1: ExTRI2, TRRUST, DoRothEA_A (1 up, 1 down); PMID 1320003, 22652201
- FOXC1: ExTRI2 (0 up, 2 down); PMID 31512996
- FOXP3: ExTRI2 (1 up, 1 down); PMID 30348891, 8369280
- GATA1: ExTRI2 (1 up, 1 down); PMID 34884493, 16606850
- GATA2: ExTRI2 (2 up, 3 down); PMID 18550858, 37794021, 33831168, 35298597
- GNAI2: NTNU Curated (3 up, 3 down); PMID 24580717
- GOT2 (glutamic-oxaloacetic transaminase 2): ExTRI2; PMID 18175373, 22563885
- GRIN2A: ExTRI2; PMID 30706990
- GSTP1 (glutathione S-transferase pi 1): ExTRI2, GEREDB, NTNU Curated (0 up, 11 down); PMID 16407263, 8537397, 17434454, 34676202
- HAVCR2: ExTRI2; PMID 21383193
- HES1 (hes family bHLH transcription factor 1): ExTRI2 (0 up, 2 down); PMID 37952154, 34408185
- HIF1A: ExTRI2; PMID 18024476
- HNF1A: ExTRI2; PMID 19010343
- HNF1B: ExTRI2 (1 up, 2 down); PMID 17021047
- HPGDS: ExTRI2; PMID 16407263
- HSD11B2: ExTRI2; PMID 18032797, 35259391
- ID1: ExTRI2, TRRUST, DoRothEA_A (1 up, 1 down); PMID 22568493, 16606850, 12406909, 9001238, 19796237, 36330928
- ID2: ExTRI2; PMID 30555742
- IFI27: ExTRI2; PMID 23816696
- IFIT3: ExTRI2; PMID 20137113
- IFNG: ExTRI2 (0 up, 5 down); PMID 25398328, 32929039
- IFT81: ExTRI2; PMID 11130971
- IGF1R: ExTRI2 (0 up, 2 down); PMID 31340202, 21038412
- IGFBP1: ExTRI2, DoRothEA_A (1 up, 1 down); PMID 7692852, 16600022, 11116148
- IL12B (interleukin 12B): ExTRI2, TFactS, DoRothEA_A (2 up, 1 down); PMID 9234715, 12527946, 20194724
- IL23A: ExTRI2 (1 up, 1 down); PMID 20194724, 22977257
- IL24: ExTRI2, CytReg, GEREDB (2 up, 1 down); PMID 10942517, 19535621
- IL6ST: ExTRI2; PMID 14960573
- IRF1: GEREDB; PMID 20137113
- ITGB2: ExTRI2, DoRothEA_A; PMID 24703937
- JUN: ExTRI2, GEREDB, NTNU Curated (1 up, 9 down); PMID 12446786, 8798745, 11736649, 7510474
- JUNB: ExTRI2, GEREDB (0 up, 4 down); PMID 12522006, 14636649
- KHDRBS1: ExTRI2; PMID 36132983
- KIT: ExTRI2; PMID 25855601
- KLF2: ExTRI2; PMID 34551306
- KLK3: ExTRI2, NTNU Curated (0 up, 5 down); PMID 16774685, 16455820
- LCK: ExTRI2; PMID 17671232
- LCT: ExTRI2; PMID 9494081
- LDLR: ExTRI2, DoRothEA_A (2 up, 1 down); PMID 34779419, 17160010, 10671569, 12947119
- LEF1: ExTRI2; PMID 24421386
- LYL1: ExTRI2; PMID 30755707
- MIA: ExTRI2, GEREDB (0 up, 6 down); PMID 18438857, 16250001, 15722556
- MIF: GEREDB; PMID 18703634
- MIR130A (microRNA 130a): ExTRI2; PMID 26923288
- MIR182: ExTRI2 (0 up, 2 down); PMID 28663557
- MIRLET7A1: ExTRI2 (3 up, 1 down); PMID 26962302
- MITF: ExTRI2; PMID 33323974
- MMP2: ExTRI2; PMID 19939245, 10506168, 30675263
- MMP9: ExTRI2 (0 up, 2 down); PMID 29070836, 30675263
- MYB: ExTRI2, GEREDB (1 up, 3 down); PMID 8756629, 18550858
- MYC: ExTRI2, TRRUST, SIGNOR, NTNU Curated, DoRothEA_A (2 up, 9 down); PMID 12032779, 20581311, 11340171, 12757710, 18776924, 30277598, 12869508, 23929703
- MYCN: ExTRI2; PMID 23502316
- MYH11: ExTRI2; PMID 36132983
- NANOG: ExTRI2; PMID 26773721
- NFE2L2: ExTRI2 (0 up, 2 down); PMID 29991711
- NOTCH1: ExTRI2; PMID 23974200
- NOTCH3: ExTRI2 (0 up, 2 down); PMID 23816696
- NPEPPS: ExTRI2 (0 up, 4 down); PMID 16774685
- NR0B2: ExTRI2 (1 up, 3 down); PMID 25576488
- NR1H3: ExTRI2, TFactS, NTNU Curated (6 up, 5 down); PMID 23639777, 12054659, 31988050
- NT5E: ExTRI2 (1 up, 1 down); PMID 31309149
- OGA: ExTRI2 (1 up, 1 down); PMID 34298689
- ONECUT1: ExTRI2, NTNU Curated (2 up, 8 down); PMID 10803577, 11026552, 17021047, 16440369
- PAH: ExTRI2; PMID 27447460
- PAX5: ExTRI2, GEREDB (0 up, 3 down); PMID 16407117
- PCNA: ExTRI2, DoRothEA_A; PMID 10082561
- PDGFRA: ExTRI2 (2 up, 1 down); PMID 14766209
- PGK1: ExTRI2, NTNU Curated (0 up, 2 down); PMID 18024476
- PLK1: ExTRI2 (0 up, 2 down); PMID 28341486
- PLK2: ExTRI2; PMID 28652211
- PPARA: ExTRI2; PMID 17616429
- PPARD: ExTRI2, GEREDB (0 up, 3 down); PMID 16166081
- PSMD10: ExTRI2 (0 up, 2 down); PMID 29636686
- PTPN11: ExTRI2; PMID 14960573
- RB1 (RB transcriptional corepressor 1): ExTRI2, TFactS, DoRothEA_A; PMID 27663075, 23929703
- RBL1: ExTRI2; PMID 10082561, 10446255
- RNF144A: ExTRI2, NTNU Curated (0 up, 2 down); PMID 22184113
- RUNX2 (RUNX family transcription factor 2): ExTRI2 (1 up, 1 down); PMID 17579210, 25802132
- SERPINE1: ExTRI2, NTNU Curated (3 up, 1 down); PMID 17197388
- SFTPA1: ExTRI2; PMID 11683182
- SFTPB (surfactant protein B): ExTRI2 (0 up, 3 down); PMID 21148742, 11683182
- SIRT7: ExTRI2 (1 up, 3 down); PMID 26704017, 32214204
- SLC29A1 (solute carrier family 29 member 1 (Augustine blood group)): GEREDB, NTNU Curated (0 up, 2 down); PMID 20032083
- SLC2A2: ExTRI2, TFactS, GEREDB, NTNU Curated (1 up, 2 down); PMID 12526103, 9806888, 37820926
- SLC38A2: ExTRI2 (2 up, 2 down); PMID 18697751, 16445384
- SLC5A1: ExTRI2; PMID 9494081
- SOX4 (SRY-box transcription factor 4): ExTRI2, SIGNOR (0 up, 3 down); PMID 24183681, 24229703
- SOX9: ExTRI2 (4 up, 4 down); PMID 35295585, 25153359, 34408185, 37873326, 38168395
- SULT2A1: ExTRI2, GEREDB (1 up, 1 down); PMID 16357103
- TERT: ExTRI2, NTNU Curated (0 up, 3 down); PMID 23023397, 24273171
- TET1: ExTRI2; PMID 27346347
- TGFB2 (transforming growth factor beta 2): ExTRI2; PMID 16467360
- TGFBR2: ExTRI2, NTNU Curated (0 up, 4 down); PMID 24284203
- TIMP2: ExTRI2, TFactS, DoRothEA_A (2 up, 1 down); PMID 21832167
- TIMP3: ExTRI2; PMID 29180440
- TLR9: ExTRI2, TRRUST, GEREDB, NTNU Curated (4 up, 1 down); PMID 15294971, 24067965
- TNFRSF19: ExTRI2; PMID 20223822
- TP63: ExTRI2, NTNU Curated (2 up, 1 down); PMID 22249251, 28263979, 25567987
- TP73: ExTRI2 (0 up, 3 down); PMID 14602923, 27832139
- TRIB2: ExTRI2, NTNU Curated; PMID 24516045, 20005259
- TYK2: ExTRI2; PMID 14960573
- UCA1: ExTRI2 (4 up, 4 down); PMID 24648007, 26053097, 29980791
- VEGFA: ExTRI2, NTNU Curated (0 up, 4 down); PMID 18024476, 18079413, 29070836
- VIP: ExTRI2, TFactS (1 up, 1 down); PMID 7713908
- WT1: ExTRI2 (1 up, 1 down); PMID 36637581, 30082223, 35407481
- YAP1: ExTRI2; PMID 23769673
- ZBTB7A: ExTRI2; PMID 26404754
- ZC3H12A (zinc finger CCCH-type containing 12A): ExTRI2 (1 up, 1 down); PMID 27404795
- ZFPM1 (zinc finger protein, FOG family member 1): ExTRI2 (0 up, 2 down); PMID 12032776, 11018018

Targets with no sign in the literature, given a positive sign by the database's default rules (191):
- C8orf76: DoRothEA_A
- GDF2 (growth differentiation factor 2): ExTRI2; PMID 36945064
- GSK3A: DoRothEA_A
- PRG2: ExTRI2; PMID 34884493
- BUB3: ExTRI2; PMID 12242018
- ABCD2: ExTRI2; PMID 18765514
- DEFA3 (defensin alpha 3): HTRI, TRRUST, TFactS, NTNU Curated, DoRothEA_A; PMID 10706719
- RTP1: ExTRI2; PMID 33825962
- TRIM26: TFactS
- H2AX (H2A.X variant histone): TFactS
- NR5A2: ExTRI2; PMID 18191017
- UGT2B7: ExTRI2, NTNU Curated; PMID 9614204, 10833461
- CD68: GEREDB; PMID 12522006
- FABP2: TFactS
- FGL2: DoRothEA_A
- AEBP1: DoRothEA_A
- UHRF1: TFactS, DoRothEA_A
- HK2 (hexokinase 2): ExTRI2; PMID 18765514
- PCP4: ExTRI2; PMID 29294065
- XDH: DoRothEA_A
- SLC11A1: ExTRI2; PMID 18786141, 24832660
- HLA-DOA: TFactS
- SMARCA2: NTNU Curated; PMID 18082132
- FDPS: TFactS
- UCN: ExTRI2; PMID 9628819
- MT1A: TFactS
- LGALS7 (galectin 7): ExTRI2; PMID 24789216
- MIRLET7A2: ExTRI2, NTNU Curated; PMID 21365266
- SLC34A1: ExTRI2; PMID 9683733
- MAP1LC3B: ExTRI2; PMID 34217716
- SLC28A2: ExTRI2, GEREDB; PMID 17187757
- ERCC5: ExTRI2; PMID 29506519
- UGT1A1 (UDP glucuronosyltransferase family 1 member A1): NTNU Curated; PMID 9614204
- RHOB: TFactS
- UBE2L3: DoRothEA_A
- ORM2: TFactS
- KCNH8: DoRothEA_A
- ARL6IP5: ExTRI2; PMID 18313667, 24943845, 16922813
- IL1A: DoRothEA_A
- GOT1: TFactS
- CES4A: ExTRI2; PMID 17433257
- LYPLA1: ExTRI2; PMID 15296066
- CCNE1: DoRothEA_A
- APBB1IP: DoRothEA_A
- SIK2: ExTRI2; PMID 34686752
- ACACB: DoRothEA_A
- CAPG: ExTRI2; PMID 36244872
- PTK2: GEREDB; PMID 11429278
- NFYC: TFactS, DoRothEA_A
- TNFAIP3: DoRothEA_A
- GADD45G: ExTRI2; PMID 11012671, 16326703
- RBMS3: ExTRI2; PMID 22398723
- MME: DoRothEA_A
- CSN2: ExTRI2, DoRothEA_A; PMID 9637692
- TRAF2: ExTRI2; PMID 24943845
- AKR1C1: ExTRI2, GEREDB; PMID 20338228
- EDNRB (endothelin receptor type B): GEREDB; PMID 11093771
- CD8A: ExTRI2; PMID 36001923
- KLK8: ExTRI2; PMID 10706719
- SPIDR: DoRothEA_A
- BPI: ExTRI2; PMID 16684888, 17483073
- ELN: ExTRI2, DoRothEA_A; PMID 7578255
- EPX: DoRothEA_A
- CDH13: DoRothEA_A
- LRG1: ExTRI2; PMID 12223515
- GDNF: DoRothEA_A
- CSF3: ExTRI2; PMID 20864248
- GUCY2C: TFactS, DoRothEA_A
- FOXA1: ExTRI2; PMID 21167261
- TWF2: TFactS
- MIR328: ExTRI2, NTNU Curated; PMID 23991164
- FGF21: ExTRI2; PMID 37392202
- IGHD: ExTRI2; PMID 7969114
- GAP43: ExTRI2; PMID 21769916
- IARS1: ExTRI2; PMID 11116147
- FGA: TFactS, DoRothEA_A
- PDE3B: ExTRI2; PMID 16516160
- CORO1A: ExTRI2; PMID 23252456
- ENPP3: DoRothEA_A
- APOA2: ExTRI2, NTNU Curated; PMID 8369280
- NUP62: ExTRI2; PMID 34217716
- TREX2 (three prime repair exonuclease 2): ExTRI2; PMID 31053176
- NFYB: TFactS
- MIXL1: ExTRI2; PMID 12095687
- CDKN1B: TFactS
- MAT2A (methionine adenosyltransferase 2A): DoRothEA_A
- GNRHR: ExTRI2; PMID 12089350
- SPIN2A: TFactS
- CSF1: TRRUST, DoRothEA_A; PMID 9632776
- DBP: ExTRI2, GEREDB, NTNU Curated; PMID 9571207
- ITGA2: TFactS, DoRothEA_A
- F3: DoRothEA_A
- MSI2 (musashi RNA binding protein 2): ExTRI2; PMID 33623142
- HOXA9: ExTRI2; PMID 22960594
- DICER1 (dicer 1, ribonuclease III): ExTRI2; PMID 27216190
- TREH: ExTRI2; PMID 14739144
- CYBB: TFactS
- CSRP2: TFactS
- SP1: DoRothEA_A
- NR5A1: DoRothEA_A
- NQO2: ExTRI2; PMID 17512093
- CYP7A1: TFactS
- HNRNPK: ExTRI2; PMID 30476680
- CSRP1: TFactS, DoRothEA_A
- ERVW-1: ExTRI2; PMID 12867655
- HOMER3: TRRUST, DoRothEA_A; PMID 14645007
- CX3CR1 (C-X3-C motif chemokine receptor 1): ExTRI2; PMID 37790476
- EPO: DoRothEA_A
- TOP2A: DoRothEA_A
- SMYD2: HTRI, DoRothEA_A; PMID 17242690
- BAK1: ExTRI2; PMID 23339468
- E2F2: DoRothEA_A
- MIR29A: ExTRI2; PMID 20628397
- CXCR2: TRRUST, DoRothEA_A; PMID 18555777
- GSK3B: TFactS, DoRothEA_A
- POU5F1: ExTRI2; PMID 30277598
- COL11A2: ExTRI2; PMID 22570737
- CYP3A7: ExTRI2, DoRothEA_A; PMID 9204410
- STAT5A (signal transducer and activator of transcription 5A): ExTRI2; PMID 21542777
- CES1P1 (carboxylesterase 1 pseudogene 1): ExTRI2; PMID 18305377
- RBPJ (recombination signal binding protein for immunoglobulin kappa J region): ExTRI2; PMID 29032174
- ITGAL: ExTRI2, TFactS, DoRothEA_A; PMID 12855590
- THRSP: TFactS
- F8: TFactS
- CDKN2B: ExTRI2; PMID 36343842
- CYP2C19: ExTRI2; PMID 19702536
- NPR1: NTNU Curated; PMID 12095686
- TFDP1: ExTRI2; PMID 34721431
- RBP4: ExTRI2; PMID 31927097
- ACAT1: ExTRI2, NTNU Curated; PMID 23564383
- AACS (acetoacetyl-CoA synthetase): ExTRI2, GEREDB; PMID 18514076
- CD163: TRRUST; PMID 10725797
- TK1: TFactS, DoRothEA_A
- ITGA5: TFactS
- KCNMA1: DoRothEA_A
- CAPN3: ExTRI2; PMID 12105198
- MMP11: ExTRI2, TFactS, DoRothEA_A; PMID 10993903, 12006591
- EGLN2: ExTRI2; PMID 31944416
- LSP1: ExTRI2; PMID 9257843
- CALM3: ExTRI2; PMID 31607843
- RNASE2: ExTRI2, DoRothEA_A; PMID 10534126
- ATM: ExTRI2; PMID 20456351
- CEL: TFactS
- SLC28A1: ExTRI2; PMID 17187757
- PRG3: ExTRI2; PMID 11170744
- STAT3: ExTRI2, TRRUST, DoRothEA_A; PMID 24429361, 9819413
- DUSP12: ExTRI2; PMID 2121606
- CST7: ExTRI2; PMID 30033148, 12423348
- AGXT: DoRothEA_A
- ADH7: TFactS
- AKR1B10: ExTRI2; PMID 19236911
- NFYA: TFactS, DoRothEA_A
- TUBA1A: ExTRI2; PMID 15936952
- MAD1L1: TRRUST, DoRothEA_A; PMID 21345218
- SOX2 (SRY-box transcription factor 2): ExTRI2; PMID 30277598
- CTDSPL: ExTRI2; PMID 26469406
- VTCN1: ExTRI2; PMID 32934224
- CST3: ExTRI2; PMID 12423348
- MYBL1: TFactS, DoRothEA_A
- NDRG1: ExTRI2; PMID 28498432
- TGFB1: TFactS
- CCNB1: DoRothEA_A
- TSC22D3: DoRothEA_A
- SERPINA1: ExTRI2; PMID 2786140
- KAT7: TFactS, DoRothEA_A
- MSR1: TRRUST, TFactS, DoRothEA_A; PMID 9743233
- SOST: ExTRI2; PMID 19371798, 14739291
- MRGPRF: ExTRI2; PMID 16414987
- ADAMTS1: ExTRI2; PMID 26299656
- STAT5B (signal transducer and activator of transcription 5B): ExTRI2, NTNU Curated; PMID 21542777
- SREBF2: TFactS, DoRothEA_A
- CLU: TFactS
- KDM6B: ExTRI2; PMID 22955275
- CYP2C8: ExTRI2; PMID 10487415
- CCNB2: TFactS
- MGMT: ExTRI2; PMID 37981063
- THOC1 (THO complex subunit 1): HTRI, DoRothEA_A; PMID 17242690
- SLC46A1: ExTRI2, NTNU Curated; PMID 23313509
- BST1: ExTRI2; PMID 9030974
- ABCC1: DoRothEA_A
- DEFA1: TRRUST; PMID 10706719
- ATG5: ExTRI2; PMID 34217716, 34721431
- HPX: TFactS, DoRothEA_A
- GLRX: ExTRI2; PMID 34676202
- ZNF268: GEREDB; PMID 18774934
- EHHADH: DoRothEA_A
- ALDH3A1 (aldehyde dehydrogenase 3 family member A1): ExTRI2; PMID 10591537
- GAS1: ExTRI2; PMID 26740594
- ASAH1: ExTRI2; PMID 10748164
- GAPDH: HTRI, TRRUST, GEREDB, DoRothEA_A; PMID 12842822, 7864870
- LIPC: DoRothEA_A

Regulator: CEBPA (CCAAT enhancer binding protein alpha)
